Pathway figure: SDF-1 signaling via the CXCR4-TCR heterodimer requires PLCB3 and PLCG1 for distinct cellular responses
Paper: SDF-1 signaling via the CXCR4-TCR heterodimer requires PLC-β3 and PLC-γ1 for distinct cellular responses . Kimberly N. Kremer, et al. J Immunol. ;187(3):1440-1447. PMC3140596, Fig. 5

Caption: Based on our results presented here, and together with results reported previously by our group and others, we propose that CXCR4-TCR heterodimer appears to signal in T cells in response to SDF-1 via the signal transduction pathway model shown in Fig. 5. SDF-1 treatment induces the formation of the CXCR4-TCR heterodimer which mediates the activation of Gi proteins and ZAP-70 and this either directly or indirectly leads to the activation of several PLCs including both PLC-γ1 and PLC-β3. PLC-γ1 activity is required to mediate the migration of T cells via a mechanism that does not require either LAT (shown here) or SLP-76 and is also independent of PLC-β3. In contrast, PLC-β3 activation leads to ERK activation and gene transcription via a mechanism that previous results show does require SLP-76 but is independent of LAT. In addition to PLC-γ1 and PLC-β3, the CXCR4-TCR heterodimer appears to activate a different PLC(s) to participate in regulating CXCR4 endocytosis in response to SDF-1.
